A glycan

Properties
- Mass: 1810.7 (Asn)
- Composition: (Gal)1 (GlcNAc)5 (LFuc)1 (Man)3 (Asn)1

Name of this glycan: (Gal)1 (GlcNAc)5 (LFuc)1 (Man)3 (Asn)1
KEGG glycan G11961

Cross-references
- CCSD
- GlyTouCan: G85767HW
- JCGGDB: JCGG-STR020768
